Biosynthesis of holrhizin A, holrhizin B, holrhizin C, holrhizin D in Paraburkholderia rhizoxinica HKI 454

Organism: Paraburkholderia rhizoxinica HKI 454 (NCBI taxon 882378)
Biosynthetic class: NRPS, Type I
Locus: NC_014718.1, positions 510846-531583. Evidence linking the locus to the compound: Knock-out studies
Annotation: completeness complete, quality questionable.

Compounds
holrhizin A: C42H68N6O10, 816.4996 Da; class Lipopeptide; SMILES CCCCCCCC(=O)N[C@H](C(=O)N[C@@H](CC1=CC=CC=C1)C(=O)N[C@@H](CCC(=O)O)C(=O)N[C@H](C(=O)N[C@@H](C)C(=O)N[C@H](C(=O)O)[C@@H](C)CC)[C@@H](C)CC)C(C)C; structure evidence: NMR [doi:10.1039/c8ob01515e]; database ids npatlas:NPA027789
holrhizin B: C41H66N6O10, 802.4840 Da; class Lipopeptide; SMILES CCCCCCCC(=O)N[C@@H](C(C)C)C(=O)N[C@@H](CC1=CC=CC=C1)C(=O)N[C@@H](CCC(O)=O)C(=O)N[C@@H]([C@@H](C)CC)C(=O)N[C@@H](C)C(=O)N[C@H](C(C)C)C(O)=O; structure evidence: MS/MS [doi:10.1039/c8ob01515e]
holrhizin C: C40H64N6O10, 788.4683 Da; class Lipopeptide; SMILES CCCCCCCC(=O)N[C@@H](C)C(=O)N[C@@H](CC1=CC=CC=C1)C(=O)N[C@@H](CCC(O)=O)C(=O)N[C@@H]([C@@H](C)CC)C(=O)N[C@@H](C)C(=O)N[C@@H]([C@@H](C)CC)C(O)=O; structure evidence: MS/MS [doi:10.1039/c8ob01515e]
holrhizin D: C36H57N5O9, 703.4156 Da; class Lipopeptide; SMILES CCCCCCCC(=O)N[C@@H](C(C)C)C(=O)N[C@@H](CC1=CC=CC=C1)C(=O)N[C@@H](CCC(O)=O)C(=O)N[C@@H]([C@@H](C)CC)C(=O)N[C@@H](C)C(O)=O; structure evidence: MS/MS [doi:10.1039/c8ob01515e]

Genes, in cluster order
RBRH_RS20625 (89 aa, - strand): non-ribosomal peptide synthetase module
RBRH_RS16800 (WP_041754829.1; 6566 aa, - strand): non-ribosomal peptide synthetase. predicted role: biosynthetic; domain order Condensation_Starter - AMP-binding - PCP - Condensation_LCL - AMP-binding - PCP - Condensation_LCL - AMP-binding - PCP - Condensation_LCL - AMP-binding - PCP - Condensation_LCL - AMP-binding - PCP - Condensation_LCL - AMP-binding - PCP - Thioesterase

Assembly line
Module 1 on RBRH_RS16800 (NRPS type1): condensation (Starter) - adenylation selecting valine [Structure-based inference]
Module 2 on RBRH_RS16800 (NRPS type1): condensation (LCL) - adenylation selecting phenylalanine [Structure-based inference]
Module 3 on RBRH_RS16800 (NRPS type1): condensation (LCL) - adenylation selecting glutamic acid [Structure-based inference]
Module 4 on RBRH_RS16800 (NRPS type1): condensation (LCL) - adenylation selecting isoleucine [Structure-based inference]
Module 5 on RBRH_RS16800 (NRPS type1): condensation (LCL) - adenylation selecting alanine [Structure-based inference]
Module 6 on RBRH_RS16800 (NRPS type1): condensation (LCL) - adenylation selecting isoleucine [Structure-based inference]

References: doi:10.1039/C8OB01515E, doi:10.1039/c8ob01515e